GHRL: pathway-derived functional interactions
Reactome functional interaction network. Organism: Homo sapiens.

- GHRL is acted on by [activation] IGF1.
- GHRL is acted on by [catalysis, shared input] CYSLTR1, CYSLTR2.
- GHRL is acted on by [catalysis] BCHE, MBOAT4, PCSK1, PLA2G7, SEC11A, SEC11C, SPCS1, SPCS2, SPCS3.
- GHRL is acted on by [expression control] NFKB1, USF1, USF2.
- GHRL is functionally linked, without direction, to [same complex, shared input] GHSR, GNA11, GNA14, GNA15, GNAQ, GNB1, GNG2.
- GHRL is inhibited by (-) [inhibition] GCG, GH1, INS, LEP.